A KEGG ortholog group

Reactions catalysed
- Oxygen + 4 Fe2+ + 4 H+ <=> 4 Fe3+ + 2 H2O (R00078)

Pathways
- Porphyrin metabolism (map00860)

Functional classification
- Enzymes > 1. Oxidoreductases > 1.16  Oxidizing metal ions > 1.16.3  With oxygen as acceptor > 1.16.3.1  ferroxidase

The ortholog described above: multicopper oxidase
KEGG ortholog K22552
Symbol: mmcO
EC: 1.16.3.1

Genes in model organisms
- Mycobacterium tuberculosis H37Rv: Rv0846c

Cross-references
- COG: COG2132
- GO: 0004322

References
- Rowland JL and Niederweis M. A multicopper oxidase is required for copper resistance in Mycobacterium tuberculosis. J Bacteriol 195:3724-33 (2013) PMID:23772064
